MNXR155604: Diacylglycerol kinase(16:1(9Z)/20:5(5Z,8Z,11Z,14Z,17Z))

Reaction: 1,2-Diacyl-sn-glycerol(16:1(9Z)/20:5(5Z,8Z,11Z,14Z,17Z)) + ATP = 1-9-hexadecenoyl-2-5,8,11,14,17-eicosapentaenoyl-sn-glycerol-3-phosphate + ADP
Not balanced or not checked.
Compounds:
- 1,2-Diacyl-sn-glycerol(16:1(9Z)/20:5(5Z,8Z,11Z,14Z,17Z)) (MNXM1091529; biggM:12dgr1619Z205n3)
- ATP (MNXM3; chebi:30616), C10H12N5O13P3, charge -4, SMILES NC1=NC=NC2=C1N=CN2[C@@H]1O[C@H](COP(=O)([O-])OP(=O)([O-])OP(=O)([O-])[O-])[C@@H](O)[C@H]1O
- 1-9-hexadecenoyl-2-5,8,11,14,17-eicosapentaenoyl-sn-glycerol-3-phosphate (MNXM1093541; biggM:pa1619Z205n3)
- ADP (MNXM40333; chebi:456216), C10H12N5O10P2, charge -3, SMILES NC1=NC=NC2=C1N=CN2[C@@H]1O[C@H](COP(=O)([O-])OP(=O)([O-])[O-])[C@@H](O)[C@H]1O

The same reaction in each source database:
- BiGG DAGK_HDE_EPA_c (Diacylglycerol kinase(16:1(9Z)/20:5(5Z,8Z,11Z,14Z,17Z))): ADP C10H12N5O10P2 + H+ + 1-9-hexadecenoyl-2-5,8,11,14,17-eicosapentaenoyl-sn-glycerol-3-phosphate = ATP C10H12N5O13P3 + 1,2-Diacyl-sn-glycerol(16:1(9Z)/20:5(5Z,8Z,11Z,14Z,17Z))
